enviPath rule enviPath–The environmental contaminant biotransformation pathway resource. J Wicker, T Lorsbach, M: Gütlein, E Schmid, D Latino, S Kramer, K Fenner. Nucleic Acids Research, gkv1229

After you register, you have more permissions on
this site, e.g., can create your own
packages, submit data for review, and set access
permissions to your data.
The password must contain 8 to 30 characters
The following characters are allowed:
- Upper and lower case characters
- Digits
- Special characters _, -, +